Organism: Homo sapiens

Complexes listed under this subunit:
- HT_SC_Cluster234: PEX7, NELFCD, [this subunit] [Compleat]

Subunit: DCAF5